Pathway figure: Emerging Roles of lncRNAs Regulating RNA-Mediated Type-I Interferon Signaling Pathway
Paper: Emerging Roles of lncRNAs Regulating RNA-Mediated Type-I Interferon Signaling Pathway. Xiaoxin Ji, et al. Front Immunol. 2022;13:811122. PMC8914027, F1
Candidate Homo sapiens genes, from OCR of the figure and alias matching: TLR8, TLR7, TLR3, MYD88, TRAF6, MAVS, TRAF3, TRIM25, TBK1, STAT2, TYK2, STAT1, IRF9, IFNAR1, IFNAR2, JAK1
Candidate Mus musculus genes, from OCR of the figure and alias matching: Tlr8, Tlr7, Tlr3, Myd88, Traf6, Mavs, Traf3, Trim25, Tbk1, Stat2, Tyk2, Stat1, Irf9, Ifnar1, Ifnar2, Jak1

Caption: RNA-mediated IFN-I signaling pathway. Pathogen invasion introduces RNA into the endosome or dsRNAs in the cytoplasm. Receptors recognize the RNA molecules and trigger the activation of downstream cascades through their adaptors. IFN-I expression is induced and secreted to activate the ISG expression through IFN-I receptors. Five-sided star represents phosphorylation modification.
